MNXR97982: Ethanol transport out via proton antiport

Reaction: PMF (MNXM01) [side 1] + ethanol (MNXM1108092) [side 2] = PMF (MNXM01) [side 2] + ethanol (MNXM1108092) [side 1]
Mass and charge balanced. Transport between compartments.
Compounds:
- PMF (MNXM01; mnx:PMF), H, charge 1, SMILES [H+]
- ethanol (MNXM1108092; chebi:16236), C2H6O, charge 0, SMILES CCO

The same reaction in each source database:
- BiGG ETOHt3 (Ethanol transport out via proton antiport): H+ [cytosol] + Ethanol [extracellular] = Ethanol [cytosol] + H+ [extracellular]
- ModelSEED rxn05553 (ethanol transport out via proton antiport; ETOHt3): H+ [outside] + Ethanol [inside] = H+ [inside] + Ethanol [outside]
